mRNA cap guanine-N7 methyltransferase (gene RNMT, UniProt O43148, HMDBP09016, locus 18p11.21); also called RG7MT1, hCMT1, hMet, hcm1p, mRNA (guanine-N(7)-)-methyltransferase, mRNA cap methyltransferase

Organism: Homo sapiens
EC: 2.1.1.56
Location: Nucleus
General function: Involved in mRNA capping
Specific function: mRNA-capping methyltransferase that methylates the N7 position of the added guanosine to the 5'-cap structure of mRNAs. Binds RNA containing 5'-terminal GpppC.
Domains: Pox_MCEL (PF03291)

Reactions
S-Adenosylmethionine + G(5')pppR-RNA = S-Adenosylhomocysteine + m(7)G(5')pppR-RNA (experimental data)

Pathways
mRNA surveillance pathway (map03015)

Associated metabolites
S-Adenosylmethionine; S-Adenosylhomocysteine

Gene Ontology
Biological process: transcription from RNA polymerase II promoter; viral reproduction
Cellular component: nucleolus; nucleoplasm; mRNA cap binding complex
Molecular function: mRNA (guanine-N7-)-methyltransferase activity; RNA binding
Process: rna metabolic process; macromolecule metabolic process; rna processing; mrna processing; mrna capping; metabolic process; cellular macromolecule metabolic process

References
PMID 15489334, PMID 9455477, PMID 9705270, PMID 9790902, PMID 10589710, PMID 10347220, PMID 11114884, PMID 15767670